Protein: Pygb (brain glycogen phosphorylase)
Species: Mus musculus
Database: PhosphoSitePlus regulatory sites
Protein type: Carbohydrate Metabolism - starch and sucrose; EC 2.4.1.1; Kinase, other; Phosphorylase; Transferase
UniProt: Q8CI94

Modified sites with a known effect (1):
- S15 phosphorylation: SERQKQIsVRGIAGL | process: signaling pathway regulation | note: regulation of glycogen synthesis via R3F-PP1 signaling in astrocytoma cells | PMID 21668450
